Lipase 4 (TGL4, YKR089C, UniProt P36165); also called Triacylglycerol lipase 4 (part 2 of 2)

Organism: Saccharomyces cerevisiae S288C

Reactions
TG(14:0/18:0/18:0) + water => hydron + Fatty Acid + DG(14:0/18:0/0:0)
TG(15:0/15:0/20:0) + water => hydron + Fatty Acid + DG(15:0/20:0/0:0)
TG(16:0/16:0/18:0) + water => hydron + Fatty Acid + DG(16:0/18:0/0:0)
TG(10:0/12:0/29:0) + water => hydron + Fatty Acid + DG(10:0/12:0/0:0)
TG(10:0/14:0/27:0) + water => hydron + Fatty Acid + DG(10:0/14:0/0:0)
TG(10:0/15:0/26:0) + water => hydron + Fatty Acid + DG(10:0/26:0/0:0)
TG(10:0/16:0/25:0) + water => hydron + Fatty Acid + DG(10:0/25:0/0:0)
TG(12:0/12:0/27:0) + water => hydron + Fatty Acid + DG(12:0/12:0/0:0)
TG(12:0/14:0/25:0) + water => hydron + Fatty Acid + DG(12:0/14:0/0:0)
TG(12:0/15:0/24:0) + water => hydron + Fatty Acid + DG(12:0/24:0/0:0)
TG(14:0/15:0/22:0) + water => hydron + Fatty Acid + DG(14:0/22:0/0:0)
TG(15:0/16:0/20:0) + water => hydron + Fatty Acid + DG(15:0/20:0/0:0)
TG(15:0/18:0/18:0) + water => hydron + Fatty Acid + DG(15:0/18:0/0:0)
TG(10:0/12:0/30:0) + water => hydron + Fatty Acid + DG(10:0/30:0/0:0)
TG(10:0/14:0/28:0) + water => hydron + Fatty Acid + DG(10:0/28:0/0:0)
TG(10:0/15:0/27:0) + water => hydron + Fatty Acid + DG(10:0/15:0/0:0)
TG(10:0/16:0/26:0) + water => hydron + Fatty Acid + DG(10:0/26:0/0:0)
TG(10:0/18:0/24:0) + water => hydron + Fatty Acid + DG(10:0/24:0/0:0)
TG(10:0/20:0/22:0) + water => hydron + Fatty Acid + DG(10:0/22:0/0:0)
TG(12:0/12:0/28:0) + water => hydron + Fatty Acid + DG(12:0/28:0/0:0)
TG(12:0/14:0/26:0) + water => hydron + Fatty Acid + DG(12:0/26:0/0:0)
TG(12:0/15:0/25:0) + water => hydron + Fatty Acid + DG(12:0/15:0/0:0)
TG(12:0/16:0/24:0) + water => hydron + Fatty Acid + DG(12:0/24:0/0:0)
TG(12:0/18:0/22:0) + water => hydron + Fatty Acid + DG(12:0/22:0/0:0)
TG(12:0/20:0/20:0) + water => hydron + Fatty Acid + DG(12:0/20:0/0:0)
TG(14:0/14:0/24:0) + water => hydron + Fatty Acid + DG(14:0/24:0/0:0)
TG(14:0/16:0/22:0) + water => hydron + Fatty Acid + DG(14:0/22:0/0:0)
TG(14:0/18:0/20:0) + water => hydron + Fatty Acid + DG(14:0/20:0/0:0)
TG(15:0/15:0/22:0) + water => hydron + Fatty Acid + DG(15:0/22:0/0:0)
TG(16:0/16:0/20:0) + water => hydron + Fatty Acid + DG(16:0/20:0/0:0)
TG(16:0/18:0/18:0) + water => hydron + Fatty Acid + DG(16:0/18:0/0:0)
TG(10:0/14:0/29:0) + water => hydron + Fatty Acid + DG(10:0/14:0/0:0)
TG(10:0/15:0/28:0) + water => hydron + Fatty Acid + DG(10:0/28:0/0:0)
TG(10:0/16:0/27:0) + water => hydron + Fatty Acid + DG(10:0/16:0/0:0)
TG(10:0/18:0/25:0) + water => hydron + Fatty Acid + DG(10:0/25:0/0:0)
TG(12:0/12:0/29:0) + water => hydron + Fatty Acid + DG(12:0/12:0/0:0)
TG(12:0/14:0/27:0) + water => hydron + Fatty Acid + DG(12:0/14:0/0:0)
TG(12:0/15:0/26:0) + water => hydron + Fatty Acid + DG(12:0/26:0/0:0)
TG(12:0/16:0/25:0) + water => hydron + Fatty Acid + DG(12:0/16:0/0:0)
TG(14:0/14:0/25:0) + water => hydron + Fatty Acid + DG(14:0/14:0/0:0)
TG(14:0/15:0/24:0) + water => hydron + Fatty Acid + DG(14:0/24:0/0:0)
TG(15:0/16:0/22:0) + water => hydron + Fatty Acid + DG(15:0/22:0/0:0)
TG(15:0/18:0/20:0) + water => hydron + Fatty Acid + DG(15:0/20:0/0:0)
TG(10:0/14:0/30:0) + water => hydron + Fatty Acid + DG(10:0/30:0/0:0)
TG(10:0/15:0/29:0) + water => hydron + Fatty Acid + DG(10:0/15:0/0:0)
TG(10:0/16:0/28:0) + water => hydron + Fatty Acid + DG(10:0/28:0/0:0)
TG(10:0/18:0/26:0) + water => hydron + Fatty Acid + DG(10:0/26:0/0:0)
TG(10:0/20:0/24:0) + water => hydron + Fatty Acid + DG(10:0/24:0/0:0)
TG(10:0/22:0/22:0) + water => hydron + Fatty Acid + DG(10:0/22:0/0:0)
TG(12:0/12:0/30:0) + water => hydron + Fatty Acid + DG(12:0/30:0/0:0)
TG(12:0/14:0/28:0) + water => hydron + Fatty Acid + DG(12:0/28:0/0:0)
TG(12:0/15:0/27:0) + water => hydron + Fatty Acid + DG(12:0/15:0/0:0)
TG(12:0/16:0/26:0) + water => hydron + Fatty Acid + DG(12:0/26:0/0:0)
TG(12:0/18:0/24:0) + water => hydron + Fatty Acid + DG(12:0/24:0/0:0)
TG(12:0/20:0/22:0) + water => hydron + Fatty Acid + DG(12:0/22:0/0:0)
TG(14:0/14:0/26:0) + water => hydron + Fatty Acid + DG(14:0/26:0/0:0)
TG(14:0/15:0/25:0) + water => hydron + Fatty Acid + DG(14:0/15:0/0:0)
TG(14:0/16:0/24:0) + water => hydron + Fatty Acid + DG(14:0/24:0/0:0)
TG(14:0/18:0/22:0) + water => hydron + Fatty Acid + DG(14:0/22:0/0:0)
TG(14:0/20:0/20:0) + water => hydron + Fatty Acid + DG(14:0/20:0/0:0)
TG(15:0/15:0/24:0) + water => hydron + Fatty Acid + DG(15:0/24:0/0:0)
TG(16:0/16:0/22:0) + water => hydron + Fatty Acid + DG(16:0/22:0/0:0)
TG(16:0/18:0/20:0) + water => hydron + Fatty Acid + DG(16:0/20:0/0:0)
TG(18:0/18:0/18:0) + water => hydron + Fatty Acid + DG(18:0/18:0/0:0)
TG(10:0/15:0/30:0) + water => hydron + Fatty Acid + DG(10:0/30:0/0:0)
TG(10:0/16:0/29:0) + water => hydron + Fatty Acid + DG(10:0/16:0/0:0)
TG(10:0/18:0/27:0) + water => hydron + Fatty Acid + DG(10:0/18:0/0:0)
TG(10:0/20:0/25:0) + water => hydron + Fatty Acid + DG(10:0/25:0/0:0)
TG(12:0/14:0/29:0) + water => hydron + Fatty Acid + DG(12:0/14:0/0:0)
TG(12:0/15:0/28:0) + water => hydron + Fatty Acid + DG(12:0/28:0/0:0)
TG(12:0/16:0/27:0) + water => hydron + Fatty Acid + DG(12:0/16:0/0:0)
TG(12:0/18:0/25:0) + water => hydron + Fatty Acid + DG(12:0/18:0/0:0)
TG(14:0/14:0/27:0) + water => hydron + Fatty Acid + DG(14:0/14:0/0:0)
TG(14:0/15:0/26:0) + water => hydron + Fatty Acid + DG(14:0/26:0/0:0)
TG(14:0/16:0/25:0) + water => hydron + Fatty Acid + DG(14:0/16:0/0:0)
TG(15:0/15:0/25:0) + water => hydron + Fatty Acid + DG(15:0/25:0/0:0)
TG(15:0/16:0/24:0) + water => hydron + Fatty Acid + DG(15:0/24:0/0:0)
TG(15:0/18:0/22:0) + water => hydron + Fatty Acid + DG(15:0/22:0/0:0)
TG(15:0/20:0/20:0) + water => hydron + Fatty Acid + DG(15:0/20:0/0:0)
TG(10:0/16:0/30:0) + water => hydron + Fatty Acid + DG(10:0/30:0/0:0)
TG(10:0/18:0/28:0) + water => hydron + Fatty Acid + DG(10:0/28:0/0:0)
TG(10:0/20:0/26:0) + water => hydron + Fatty Acid + DG(10:0/26:0/0:0)
TG(10:0/22:0/24:0) + water => hydron + Fatty Acid + DG(10:0/24:0/0:0)
TG(12:0/14:0/30:0) + water => hydron + Fatty Acid + DG(12:0/30:0/0:0)
TG(12:0/15:0/29:0) + water => hydron + Fatty Acid + DG(12:0/15:0/0:0)
TG(12:0/16:0/28:0) + water => hydron + Fatty Acid + DG(12:0/28:0/0:0)
TG(12:0/18:0/26:0) + water => hydron + Fatty Acid + DG(12:0/26:0/0:0)
TG(12:0/20:0/24:0) + water => hydron + Fatty Acid + DG(12:0/24:0/0:0)
TG(12:0/22:0/22:0) + water => hydron + Fatty Acid + DG(12:0/22:0/0:0)
TG(14:0/14:0/28:0) + water => hydron + Fatty Acid + DG(14:0/28:0/0:0)
TG(14:0/15:0/27:0) + water => hydron + Fatty Acid + DG(14:0/15:0/0:0)
TG(14:0/16:0/26:0) + water => hydron + Fatty Acid + DG(14:0/26:0/0:0)
TG(14:0/18:0/24:0) + water => hydron + Fatty Acid + DG(14:0/24:0/0:0)
TG(14:0/20:0/22:0) + water => hydron + Fatty Acid + DG(14:0/22:0/0:0)
TG(15:0/15:0/26:0) + water => hydron + Fatty Acid + DG(15:0/26:0/0:0)
TG(15:0/16:0/25:0) + water => hydron + Fatty Acid + DG(15:0/25:0/0:0)
TG(16:0/16:0/24:0) + water => hydron + Fatty Acid + DG(16:0/24:0/0:0)
TG(16:0/18:0/22:0) + water => hydron + Fatty Acid + DG(16:0/22:0/0:0)
TG(16:0/20:0/20:0) + water => hydron + Fatty Acid + DG(16:0/20:0/0:0)
TG(18:0/18:0/20:0) + water => hydron + Fatty Acid + DG(18:0/20:0/0:0)
TG(10:0/18:0/29:0) + water => hydron + Fatty Acid + DG(10:0/18:0/0:0)
TG(10:0/20:0/27:0) + water => hydron + Fatty Acid + DG(10:0/20:0/0:0)
TG(10:0/22:0/25:0) + water => hydron + Fatty Acid + DG(10:0/25:0/0:0)
TG(12:0/15:0/30:0) + water => hydron + Fatty Acid + DG(12:0/30:0/0:0)
TG(12:0/16:0/29:0) + water => hydron + Fatty Acid + DG(12:0/16:0/0:0)
TG(12:0/18:0/27:0) + water => hydron + Fatty Acid + DG(12:0/18:0/0:0)
TG(12:0/20:0/25:0) + water => hydron + Fatty Acid + DG(12:0/20:0/0:0)
TG(14:0/14:0/29:0) + water => hydron + Fatty Acid + DG(14:0/14:0/0:0)
TG(14:0/15:0/28:0) + water => hydron + Fatty Acid + DG(14:0/28:0/0:0)
TG(14:0/16:0/27:0) + water => hydron + Fatty Acid + DG(14:0/16:0/0:0)
TG(14:0/18:0/25:0) + water => hydron + Fatty Acid + DG(14:0/18:0/0:0)
TG(15:0/15:0/27:0) + water => hydron + Fatty Acid + DG(15:0/27:0/0:0)
TG(15:0/16:0/26:0) + water => hydron + Fatty Acid + DG(15:0/26:0/0:0)
TG(15:0/18:0/24:0) + water => hydron + Fatty Acid + DG(15:0/24:0/0:0)
TG(15:0/20:0/22:0) + water => hydron + Fatty Acid + DG(15:0/22:0/0:0)
TG(16:0/16:0/25:0) + water => hydron + Fatty Acid + DG(16:0/25:0/0:0)

Pathways
Cardiolipin Biosynthesis (PW002431); Cardiolipin Biosynthesis CL(10:0/10:0/10:0/28:0) (PW003484); Cardiolipin Biosynthesis CL(10:0/10:0/10:0/30:0) (PW003501); Cardiolipin Biosynthesis CL(10:0/10:0/12:0/26:0) (PW003502); Cardiolipin Biosynthesis CL(10:0/10:0/12:0/28:0) (PW003503); Ether lipid metabolism (ec00565); Glycerolipid metabolism (ec00561); Glycerophospholipid metabolism (ec00564)

Metabolites
Coenzyme A; Palmitic acid; Palmityl-CoA; oleoyl-CoA; myristic acid; TG(16:0/16:0/16:0); Trimyristin; 1,3-Dipalmitin; hydron; water; TG(18:0/18:0/18:0); DG(16:0/16:0/0:0); PA(16:0/0:0); PA(16:0/16:0); TG(12:0/12:0/18:1(9Z)); TG(12:0/14:0/16:0); TG(12:0/14:0/16:1(9Z)); TG(12:0/14:1(9Z)/16:1(9Z)); TG(12:0/16:0/16:0); TG(12:0/16:0/16:1(9Z)); TG(12:0/16:0/18:1(9Z)); TG(12:0/16:1(9Z)/16:1(9Z)); TG(12:0/16:1(9Z)/18:1(9Z)); TG(14:0/16:0/16:0); TG(14:0/16:0/16:1(9Z)); TG(14:0/16:1(9Z)/16:1(9Z)); TG(16:0/16:0/18:0); DG(14:0/14:0/0:0); TG(10:0/10:0/10:0); TG(10:0/10:0/12:0); TG(10:0/10:0/14:0); TG(10:0/12:0/12:0); TG(10:0/10:0/14:1(9Z)); TG(10:0/10:0/16:0); TG(10:0/12:0/14:0); TG(12:0/12:0/12:0); TG(10:0/10:0/16:1(9Z)); TG(10:0/12:0/14:1(9Z)); TG(10:0/10:0/18:0); TG(10:0/12:0/16:0); TG(10:0/14:0/14:0); TG(12:0/12:0/14:0); TG(10:0/10:0/18:1(9Z)); TG(10:0/12:0/16:1(9Z)); TG(10:0/14:0/14:1(9Z)); TG(12:0/12:0/14:1(9Z)); TG(10:0/10:0/20:0); TG(10:0/12:0/18:0); TG(10:0/14:0/16:0); TG(10:0/15:0/15:0); TG(12:0/12:0/16:0); TG(12:0/14:0/14:0); TG(10:0/10:0/20:1(13Z)); TG(10:0/12:0/18:1(9Z)); TG(10:0/14:0/16:1(9Z)); TG(10:0/14:1(9Z)/16:0); TG(10:0/15:0/15:1(9Z)); TG(12:0/12:0/16:1(9Z)); TG(12:0/14:0/14:1(9Z)); TG(10:0/14:1(9Z)/16:1(9Z)); TG(10:0/15:1(9Z)/15:1(9Z)); TG(12:0/14:1(9Z)/14:1(9Z)); TG(10:0/10:0/22:0); TG(10:0/12:0/20:0); TG(10:0/14:0/18:0); TG(10:0/16:0/16:0); TG(12:0/12:0/18:0); TG(12:0/15:0/15:0); TG(10:0/10:0/22:1(13Z)); TG(10:0/12:0/20:1(13Z)); TG(10:0/14:0/18:1(9Z)); TG(10:0/14:1(9Z)/18:0); TG(10:0/16:0/16:1(9Z)); TG(12:0/14:1(9Z)/16:0); TG(12:0/15:0/15:1(9Z)); TG(14:0/14:0/14:1(9Z)); TG(10:0/14:1(9Z)/18:1(9Z)); TG(10:0/16:1(9Z)/16:1(9Z)); TG(12:0/15:1(9Z)/15:1(9Z)); TG(14:0/14:1(9Z)/14:1(9Z)); TG(14:1(9Z)/14:1(9Z)/14:1(9Z)); TG(10:0/15:0/18:0); TG(12:0/15:0/16:0); TG(14:0/14:0/15:0); TG(10:0/10:0/23:1(9Z)); TG(10:0/15:0/18:1(9Z)); TG(10:0/15:1(9Z)/18:0); TG(12:0/15:0/16:1(9Z)); TG(12:0/15:1(9Z)/16:0); TG(14:0/14:0/15:1(9Z)); TG(14:0/14:1(9Z)/15:0); TG(10:0/15:1(9Z)/18:1(9Z)); TG(12:0/15:1(9Z)/16:1(9Z)); TG(14:0/14:1(9Z)/15:1(9Z)); TG(14:1(9Z)/14:1(9Z)/15:0); TG(10:0/10:0/24:0); TG(10:0/12:0/22:0); TG(10:0/14:0/20:0); TG(10:0/16:0/18:0); TG(12:0/12:0/20:0); TG(12:0/14:0/18:0); TG(14:0/14:0/16:0); TG(14:0/15:0/15:0); TG(10:0/10:0/24:1(15Z)); TG(10:0/12:0/22:1(13Z)); TG(10:0/14:0/20:1(13Z)); TG(10:0/14:1(9Z)/20:0); TG(10:0/16:0/18:1(9Z)); TG(10:0/16:1(9Z)/18:0); TG(12:0/12:0/20:1(13Z)); TG(12:0/14:0/18:1(9Z)); TG(12:0/14:1(9Z)/18:0); TG(14:0/14:0/16:1(9Z)); TG(14:0/14:1(9Z)/16:0); TG(14:0/15:0/15:1(9Z)); TG(14:1(9Z)/15:0/15:0); TG(10:0/14:1(9Z)/20:1(13Z)); TG(10:0/16:1(9Z)/18:1(9Z)); TG(12:0/14:1(9Z)/18:1(9Z)); TG(14:0/14:1(9Z)/16:1(9Z)); TG(14:0/15:1(9Z)/15:1(9Z)); TG(14:1(9Z)/14:1(9Z)/16:0); TG(14:1(9Z)/15:0/15:1(9Z)); TG(10:0/10:0/25:0); TG(10:0/15:0/20:0); TG(12:0/15:0/18:0); TG(14:0/15:0/16:0); TG(15:0/15:0/15:0); TG(10:0/10:0/25:1(15Z)); TG(10:0/12:0/23:1(9Z)); TG(10:0/15:0/20:1(13Z)); TG(10:0/15:1(9Z)/20:0); TG(12:0/15:0/18:1(9Z)); TG(12:0/15:1(9Z)/18:0); TG(14:0/15:0/16:1(9Z)); TG(14:0/15:1(9Z)/16:0); TG(14:1(9Z)/15:0/16:0); TG(15:0/15:0/15:1(9Z)); TG(10:0/15:1(9Z)/20:1(13Z)); TG(12:0/15:1(9Z)/18:1(9Z)); TG(14:0/15:1(9Z)/16:1(9Z)); TG(14:1(9Z)/15:0/16:1(9Z)); TG(14:1(9Z)/15:1(9Z)/16:0); TG(15:0/15:1(9Z)/15:1(9Z)); TG(14:1(9Z)/15:1(9Z)/16:1(9Z)); TG(15:1(9Z)/15:1(9Z)/15:1(9Z)); TG(10:0/10:0/26:0); TG(10:0/12:0/24:0); TG(10:0/14:0/22:0); TG(10:0/16:0/20:0); TG(10:0/18:0/18:0); TG(12:0/12:0/22:0); TG(12:0/14:0/20:0); TG(12:0/16:0/18:0); TG(14:0/14:0/18:0); TG(15:0/15:0/16:0); TG(10:0/10:0/26:1(5Z)); TG(10:0/12:0/24:1(15Z)); TG(10:0/14:0/22:1(13Z)); TG(10:0/14:1(9Z)/22:0); TG(10:0/16:0/20:1(13Z)); TG(10:0/16:1(9Z)/20:0); TG(10:0/18:0/18:1(9Z)); TG(12:0/12:0/22:1(13Z)); TG(12:0/14:0/20:1(13Z)); TG(12:0/14:1(9Z)/20:0); TG(12:0/16:1(9Z)/18:0); TG(14:0/14:0/18:1(9Z)); TG(14:0/14:1(9Z)/18:0); TG(14:1(9Z)/16:0/16:0); TG(15:0/15:0/16:1(9Z)); TG(15:0/15:1(9Z)/16:0); TG(10:0/14:1(9Z)/22:1(13Z)); TG(10:0/16:1(9Z)/20:1(13Z)); TG(10:0/18:1(9Z)/18:1(9Z)); TG(12:0/14:1(9Z)/20:1(13Z)); TG(14:0/14:1(9Z)/18:1(9Z)); TG(14:1(9Z)/14:1(9Z)/18:0); TG(14:1(9Z)/16:0/16:1(9Z)); TG(15:0/15:1(9Z)/16:1(9Z)); TG(15:1(9Z)/15:1(9Z)/16:0); TG(10:0/10:0/27:0); TG(10:0/12:0/25:0); TG(10:0/15:0/22:0); TG(12:0/15:0/20:0); TG(14:0/15:0/18:0); TG(15:0/16:0/16:0); TG(10:0/10:0/28:0); TG(10:0/12:0/26:0); TG(10:0/14:0/24:0); TG(10:0/16:0/22:0); TG(10:0/18:0/20:0); TG(12:0/12:0/24:0); TG(12:0/14:0/22:0); TG(12:0/16:0/20:0); TG(12:0/18:0/18:0); TG(14:0/14:0/20:0); TG(14:0/16:0/18:0); TG(15:0/15:0/18:0); TG(10:0/10:0/29:0); TG(10:0/12:0/27:0); TG(10:0/14:0/25:0); TG(10:0/15:0/24:0); TG(12:0/12:0/25:0); TG(12:0/15:0/22:0); TG(14:0/15:0/20:0); TG(15:0/16:0/18:0); TG(10:0/10:0/30:0); TG(10:0/12:0/28:0); TG(10:0/14:0/26:0); TG(10:0/15:0/25:0); TG(10:0/16:0/24:0); TG(10:0/18:0/22:0); TG(10:0/20:0/20:0); TG(12:0/12:0/26:0); TG(12:0/14:0/24:0); TG(12:0/16:0/22:0); TG(12:0/18:0/20:0); TG(14:0/14:0/22:0); TG(14:0/16:0/20:0); TG(14:0/18:0/18:0); TG(15:0/15:0/20:0); TG(10:0/12:0/29:0); TG(10:0/14:0/27:0); TG(10:0/15:0/26:0); TG(10:0/16:0/25:0); TG(12:0/12:0/27:0); TG(12:0/14:0/25:0); TG(12:0/15:0/24:0); TG(14:0/15:0/22:0); TG(15:0/16:0/20:0); TG(15:0/18:0/18:0); TG(10:0/12:0/30:0); TG(10:0/14:0/28:0); TG(10:0/15:0/27:0); TG(10:0/16:0/26:0); TG(10:0/18:0/24:0); TG(10:0/20:0/22:0); TG(12:0/12:0/28:0); TG(12:0/14:0/26:0); TG(12:0/15:0/25:0); TG(12:0/16:0/24:0); TG(12:0/18:0/22:0); TG(12:0/20:0/20:0); TG(14:0/14:0/24:0); TG(14:0/16:0/22:0); TG(14:0/18:0/20:0); TG(15:0/15:0/22:0); TG(16:0/16:0/20:0); TG(16:0/18:0/18:0); TG(10:0/14:0/29:0); TG(10:0/15:0/28:0); TG(10:0/16:0/27:0); TG(10:0/18:0/25:0); TG(12:0/12:0/29:0); TG(12:0/14:0/27:0); TG(12:0/15:0/26:0); TG(12:0/16:0/25:0); TG(14:0/14:0/25:0); TG(14:0/15:0/24:0); TG(15:0/16:0/22:0); TG(15:0/18:0/20:0); TG(10:0/14:0/30:0); TG(10:0/15:0/29:0); TG(10:0/16:0/28:0); TG(10:0/18:0/26:0); TG(10:0/20:0/24:0); TG(10:0/22:0/22:0); TG(12:0/12:0/30:0); TG(12:0/14:0/28:0); TG(12:0/15:0/27:0); TG(12:0/16:0/26:0); TG(12:0/18:0/24:0); TG(12:0/20:0/22:0); TG(14:0/14:0/26:0); TG(14:0/15:0/25:0); TG(14:0/16:0/24:0); TG(14:0/18:0/22:0); TG(14:0/20:0/20:0); TG(15:0/15:0/24:0); TG(16:0/16:0/22:0); TG(16:0/18:0/20:0); TG(10:0/15:0/30:0); TG(10:0/16:0/29:0); TG(10:0/18:0/27:0); TG(10:0/20:0/25:0); TG(12:0/14:0/29:0); TG(12:0/15:0/28:0); TG(12:0/16:0/27:0); TG(12:0/18:0/25:0); TG(14:0/14:0/27:0); TG(14:0/15:0/26:0); TG(14:0/16:0/25:0); TG(15:0/15:0/25:0); TG(15:0/16:0/24:0); TG(15:0/18:0/22:0); TG(15:0/20:0/20:0); TG(10:0/16:0/30:0); TG(10:0/18:0/28:0); TG(10:0/20:0/26:0); TG(10:0/22:0/24:0); TG(12:0/14:0/30:0); TG(12:0/15:0/29:0); TG(12:0/16:0/28:0); TG(12:0/18:0/26:0); TG(12:0/20:0/24:0); TG(12:0/22:0/22:0); TG(14:0/14:0/28:0); TG(14:0/15:0/27:0); TG(14:0/16:0/26:0); TG(14:0/18:0/24:0); TG(14:0/20:0/22:0); TG(15:0/15:0/26:0); TG(15:0/16:0/25:0); TG(16:0/16:0/24:0); TG(16:0/18:0/22:0); TG(16:0/20:0/20:0); TG(18:0/18:0/20:0); TG(10:0/18:0/29:0); TG(10:0/20:0/27:0); TG(10:0/22:0/25:0); TG(12:0/15:0/30:0); TG(12:0/16:0/29:0); TG(12:0/18:0/27:0); TG(12:0/20:0/25:0); TG(14:0/14:0/29:0); TG(14:0/15:0/28:0); TG(14:0/16:0/27:0); TG(14:0/18:0/25:0); TG(15:0/15:0/27:0); TG(15:0/16:0/26:0); TG(15:0/18:0/24:0); TG(15:0/20:0/22:0); TG(16:0/16:0/25:0); 1-oleyl-2-lyso-phosphatidate; Lyso-PAF C-16; 1-O-Palmityl-2-palmitoyl-rac-glycero-3-phosphocholine

Gene Ontology
Function: nucleotide binding; purine nucleotide binding; guanyl nucleotide binding; guanyl ribonucleotide binding; GTP binding; binding
Process: lipid metabolic process; metabolic process; primary metabolic process

References
PMID 8203164, PMID 8196765, PMID 14562095, PMID 14562106, PMID 16135509, PMID 15665377, PMID 17287358, PMID 17563356, PMID 18407956